TRIM48: pathway-derived functional interactions
Reactome functional interaction network. Organism: Homo sapiens.

TRIM48 is acted on by [expression control] CTCF, IRF3.